Formaldehyde assimilation, xylulose monophosphate pathway
KEGG module M00344
Class: Pathway modules > Energy metabolism > Methane metabolism

Reaction steps:
1. Formaldehyde => Glycerone. D-Xylulose 5-phosphate + Formaldehyde <=> D-Glyceraldehyde 3-phosphate + Glycerone (R01440, EC 2.2.1.3); catalysed by dihydroxyacetone synthase (DAS, K17100).
2. Glycerone => Glycerone phosphate. ATP + Glycerone <=> ADP + Glycerone phosphate (R01011, EC 2.7.1.29); catalysed by triose/dihydroxyacetone kinase / FAD-AMP lyase (cyclizing) (DAK, TKFC, K00863). Genes: human TKFC; budding yeast DAK2, DAK1; Arabidopsis AT1G48430.
3. Glycerone phosphate => D-Fructose 1,6-bisphosphate. D-Fructose 1,6-bisphosphate <=> Glycerone phosphate + D-Glyceraldehyde 3-phosphate (R01068, EC 4.1.2.13); catalysed by fructose-bisphosphate aldolase, class II (FBA, fbaA, K01624). Genes: budding yeast FBA1; E. coli fbaA.
4. D-Fructose 1,6-bisphosphate => D-Fructose 6-phosphate. D-Fructose 1,6-bisphosphate + H2O <=> D-Fructose 6-phosphate + Orthophosphate (R00762, EC 3.1.3.11); catalysed by fructose-1,6-bisphosphatase I (FBP, fbp, K03841). Genes: human FBP1, FBP2; budding yeast FBP1; Arabidopsis FBP, HCEF1, AT5G64380; E. coli fbp.

Required orthologs, block by block:
1. dihydroxyacetone synthase (DAS, K17100)
2. triose/dihydroxyacetone kinase / FAD-AMP lyase (cyclizing) (DAK, TKFC, K00863)
3. fructose-bisphosphate aldolase, class II (FBA, fbaA, K01624)
4. fructose-1,6-bisphosphatase I (FBP, fbp, K03841)

Logical definition:
K17100 K00863 K01624 K03841

Organisms with the complete set:
- 91 genomes: Fungi 91
- Including Debaryomyces hansenii, Scheffersomyces stipitis, Meyerozyma guilliermondii, Yamadazyma tenuis, Komagataella phaffii, Ogataea parapolymorpha

Pathways:
- Methane metabolism (map00680)
- Metabolic pathways (map01100)
- Microbial metabolism in diverse environments (map01120)
- Carbon metabolism (map01200)

References:
- Yurimoto H et al. Assimilation, dissimilation, and detoxification of formaldehyde, a central metabolic intermediate of methylotrophic metabolism. Chem Rec 5:367-75 (2005) doi:10.1002/tcr.20056
- Kato N et al. Purification and properties of a transketolase responsible for formaldehyde fixation in a methanol-utilizing yeast, candida boidinii (Kloeckera sp.) No. 2201. Biochim Biophys Acta 715:143-50 (1982) PMID:7074134
